Curated chemical-gene interactions, Comparative Toxicogenomics Database
Organism: Rattus norvegicus

The compound binds to protein:
- Htr2a (PMID 11927170)

Interactions in context:
- the compound binds to and results in decreased activity of ADRA1A protein (PMID 16545797)
- [Fluoxetine co-treated with the compound] results in increased expression of BDNF mRNA (PMID 21627639)
- [Fluoxetine co-treated with the compound] results in increased expression of CTNNB1 mRNA (PMID 21627639)
- 8-fluoro-12-(4-methylpiperazin-1-yl)-6H-(1)benzothieno(2,3-b)(1,5)benzodiazepine inhibits the reaction [the compound binds to HTR2A protein] (PMID 11927170)
- Diazinon promotes the reaction [the compound binds to HTR2A protein] (PMID 17035140)
- the compound binds to and results in decreased activity of HTR2A protein (PMID 10773215, 18784348)
- [the compound binds to and results in decreased activity of HTR2A protein] inhibits the reaction [Methamphetamine results in decreased abundance of Serotonin] (PMID 19879056)
- [the compound binds to and results in decreased activity of HTR2A protein] inhibits the reaction [Methamphetamine results in increased secretion of Corticosterone] (PMID 19879056)
- [the compound binds to and results in decreased activity of HTR2A protein] which results in decreased susceptibility to Serotonin (PMID 16528294)
- the compound inhibits the reaction [[4-iodo-2,5-dimethoxyphenylisopropylamine binds to and results in increased activity of HTR2A protein] which results in increased secretion of and results in increased abundance of Dopamine] (PMID 10773215)
- the compound inhibits the reaction [Cocaine promotes the reaction [[4-iodo-2,5-dimethoxyphenylisopropylamine binds to and results in increased activity of HTR2A protein] which results in increased secretion of and results in increased abundance of Dopamine]] (PMID 10773215)
- the compound inhibits the reaction [Tramadol results in increased activity of HTR2A protein] (PMID 18417104)
- Risperidone inhibits the reaction [the compound binds to HTR2A protein] (PMID 11927170)

Effects on cell and tissue processes:
- the compound inhibits the reaction [Haloperidol results in increased apoptotic process], in Cerebral Cortex, Neurons, Cells, Cultured (PMID 15168214)
- the compound affects the reaction [Serotonin results in increased excitatory postsynaptic potential], in Prefrontal Cortex, Pyramidal Cells (PMID 10078993)
- the compound inhibits the reaction [Drugs, Chinese Herbal results in increased positive regulation of vasoconstriction], in Aorta (PMID 19721332)
- the compound inhibits the reaction [goshuyu-to results in increased positive regulation of vasoconstriction], in Aorta (PMID 19182382)
- the compound inhibits the reaction [Synephrine results in increased positive regulation of vasoconstriction], in Aorta (PMID 19721332)
- the compound affects regulation of nervous system process, in Neocortex (PMID 7922598)
- [Diazinon affects response to xenobiotic stimulus] which results in increased susceptibility to the compound, in Brain Stem (PMID 31251962)
- [Diazinon affects response to xenobiotic stimulus] which results in increased susceptibility to the compound, in Mesencephalon (PMID 31251962)
- [the compound binds to and results in decreased activity of HTR2A protein] inhibits the reaction [Serotonin results in increased vasoconstriction], in Brain, Basilar Artery (PMID 19783864)

Compound: Ketanserin (MeSH D007650)
